Organism: Homo sapiens

Regulation collected from pathway and interaction resources:
- E2F4 (Transcription factor E2F4) regulates transcription of [this gene product] [HTRIdb; PMID 17531812]
- FOXP3 (Forkhead box protein P3) regulates transcription of [this gene product] [HTRIdb; PMID 20554955]
- Binding partners, no direction known: MAPK9 [HINT, HuRI, IntAct; PMID 33961781, 32296183]

Target: BNIP5
Identifier: P0C671
Protein name: Protein BNIP5